STT3A (STT3, subunit of the oligosaccharyltransferase complex, homolog A (S. cerevisiae))
Signalling relations curated in SPIKE. Organism: Homo sapiens.

- Interacts with: ITM2C (Y2H) [PMID 17145710]; BRI3 (Y2H) [PMID 16169070]; CSDE1 (Y2H) [PMID 16169070, 17145710]; HJURP (Y2H) [PMID 16169070]